Curated chemical-gene interactions, Comparative Toxicogenomics Database
Organism: Coturnix japonica

The compound results in increased activity of protein:
- ALAS1, FECH (PMID 6636202)
- CYB5A (PMID 6605599)

Compound: 1,2,4-trichlorobenzene (MeSH C009947)
